vasotocin, (beta-mercapto-beta,beta-cyclopentamethylenepropionic acid)-O-methyl-Tyr(2)-Thr(4)-Orn(8)-Tyr(9)-NH2
Rattus norvegicus, Comparative Toxicogenomics Database, MeSH C076093

Vasotocin, (beta-mercapto-beta,beta-cyclopentamethylenepropionic acid)-O-methyl-Tyr(2)-Thr(4)-Orn(8)-Tyr(9)-NH2 binds to protein:
- Oxtr (PMID 15380831)

Interactions in context:
- Cocaine affects the reaction [vasotocin, (beta-mercapto-beta,beta-cyclopentamethylenepropionic acid)-O-methyl-Tyr(2)-Thr(4)-Orn(8)-Tyr(9)-NH2 binds to OXTR protein] (PMID 15380831)
- Fluoxetine affects the reaction [vasotocin, (beta-mercapto-beta,beta-cyclopentamethylenepropionic acid)-O-methyl-Tyr(2)-Thr(4)-Orn(8)-Tyr(9)-NH2 binds to OXTR protein] (PMID 15380831)
